EC 4.1.2.50: 6-carboxytetrahydropterin synthase (BRENDA)
Reaction: 7,8-dihydroneopterin 3'-triphosphate + H2O = 6-carboxy-5,6,7,8-tetrahydropterin + acetaldehyde + Triphosphate
Class: Lyases > Carbon-carbon lyases > Aldehyde-lyases
Synonyms: 6-carboxy-5,6,7,8-tetrahydropterin synthase, CPH4 synthase, QueD
BRENDA pathways: tetrahydrofolate metabolism
MetaCyc pathways: preQ0 biosynthesis

Protein in Escherichia coli: gene queD [McCarty 2009]; queD (P65870) [Seo 2014, Miles 2014]
Reaction and mechanism in Escherichia coli: 7,8-dihydroneopterin 3'-triphosphate + H2O = 6-carboxy-5,6,7,8-tetrahydropterin + acetaldehyde + triphosphate (reaction mechanism, overview) [McCarty 2009]
Natural substrates and products in Escherichia coli: 7,8-dihydroneopterin 3'-triphosphate + H2O -> 6-carboxy-5,6,7,8-tetrahydropterin + acetaldehyde + triphosphate [Miles 2014]
Substrates and products in Escherichia coli: 6-pyruvoyltetrahydropterin + H2O -> 6-carboxy-5,6,7,8-tetrahydropterin + acetaldehyde + triphosphate [McCarty 2009]; 7,8-dihydroneopterin triphosphate + H2O -> 6-carboxy-5,6,7,8-tetrahydropterin + acetaldehyde + triphosphate [McCarty 2009]; 6-pyruvoyltetrahydropterin can tautomerize to sepiapterin, the hydrate of which undergoes carbon-carbon bond cleavage by an aldolase-like mechanism, followed by a tautomerization, to yield 6-carboxy-5,6,7,8-tetrahydropterin [McCarty 2009]; sepiapterin + H2O -> 6-carboxy-5,6,7,8-tetrahydropterin + acetaldehyde + triphosphate [McCarty 2009]; sepiapterin + H2O -> ? [Miles 2014]
Metals and ions in Escherichia coli: Zn2+ (contains a catalytic zinc ion) [Miles 2014]
Function in Escherichia coli: physiological function (QueD catalyzes the conversion of 7,8-dihydroneopterin triphosphate to 6-carboxy-5,6,7,8-tetrahydropterin, CPH4. QueD can also convert 6-pyruvoyltetrahydropterin, PPH4, and sepiapterin to CPH4) [McCarty 2009]
Variants in Escherichia coli: C27A (significant decrease in catalytic activity) [Seo 2014]; F55L (mutants shows 6-pyruvoyltetrahydropterin synthase activities comparable to the mammalian enzymes, with concomitant decrease in 6-carboxytetrahydropterin synthase activity) [Seo 2014]; W51M (mutants shows 6-pyruvoyltetrahydropterin synthase activities comparable to the mammalian enzymes, with concomitant decrease in 6-carboxytetrahydropterin synthase activity) [Seo 2014]; W51M/F55L (mutants shows 6-pyruvoyltetrahydropterin synthase activities comparable to the mammalian enzymes, with concomitant decrease in 6-carboxytetrahydropterin synthase activity) [Seo 2014]; C27A (inactive) [Miles 2014]; D70N/H71A (the mutant shows greatly reduced activity compared to the wild type enzyme) [Miles 2014]; H25A/D54N (inactive) [Miles 2014]; H25A/D54N/D70N/H71A (inactive) [Miles 2014]
Subunits in Escherichia coli: homohexamer [Miles 2014]
Crystal structure in Escherichia coli: crystal structures of wild-type apo 6-carboxytetrahydropterin synthase and of a C27A mutant complexed with sepiapterin to 2.3 and 2.5 A resolution, respectively. The structures are highly conserved at the active site and the Zn2+ binding site. Residues Trp51 and Phe55, that are not found in mammalian 6-pyruvoyltetrahydropterin synthase keep the substrate bound by stacking it with their side chains. Replacement of these two residues by site-directed mutagenesis to the residues Met and Leu, which are only found in mammalian 6-pyruvoyltetrahydropterin synthase, converted the enzyme to the mammalian 6-pyruvoyltetrahydropterin synthase activity [Seo 2014]; hanging drop vapor diffusion method, using 5% (v/v) 2-methyl-1,3-propanediol, 0.04 M CaCl2, 0.1 M sodium acetate (pH 4.5) [Miles 2014]
Names used in Escherichia coli: 6-carboxy-5,6,7,8-tetrahydropterin synthase [McCarty 2009, Miles 2014]; QueD [McCarty 2009, Miles 2014]; 6-pyruvoyltetrahydropterin synthase [Miles 2014]; CPH4 synthase [Miles 2014]; PTPS [Miles 2014]

Protein in Bacillus subtilis: gene queD [Cicmil 2008]
Function in Bacillus subtilis: metabolism (QueD is one of several enzymes involved in the biosynthesis of the hypermodified nucleoside queuosine. Formation of queuosine is a multistep reaction that can be divided into three stages, overview) [Cicmil 2008]
Crystal structure in Bacillus subtilis: purified recomb inant QueD, hanging-drop vapor-diffusion method, mixing of 800 nl of protein solution containing 10 mg/ml protein and of 800 nl crystallization solution containing 25% PEG 600, 100 mM NaCl and sodium citrate buffer, pH 5.5, at 18°C, X-ray diffraction structure determination and analysis at 3.6 A resolution [Cicmil 2008]
Cloning in Bacillus subtilis: gene queD, overexpression in Escherichia coli strain BL21 (DE3) [Cicmil 2008]
Purification in Bacillus subtilis: recombinant QueD from Escherichia coli strain BL21 (DE3) by anion exchange and hydrophobic inetraction chromatography [Cicmil 2008]
Names used in Bacillus subtilis: QueD (formerly YkvK) [Cicmil 2008]

References:
[McCarty 2009] McCarty, R.M.; Somogyi, A.; Bandarian, V. Escherichia coli QueD is a 6-carboxy-5,6,7,8-tetrahydropterin synthase (2009), Biochemistry, 48, 2301-2303.
[Cicmil 2008] Cicmil, N.; Shi, L. Crystallization and preliminary X-ray characterization of queD from Bacillus subtilis, an enzyme involved in queuosine biosynthesis (2008), Acta Crystallogr. Sect. F, 64, 119-122.
[Seo 2014] Seo, K.H.; Zhuang, N.; Park, Y.S.; Park, K.H.; Lee, K.H. Structural basis of a novel activity of bacterial 6-pyruvoyltetrahydropterin synthase homologues distinct from mammalian 6-pyruvoyltetrahydropterin synthase activity (2014), Acta Crystallogr. Sect. D, 70, 1212-1223.
[Miles 2014] Miles, Z.D.; Roberts, S.A.; McCarty, R.M.; Bandarian, V. Biochemical and structural studies of 6-carboxy-5,6,7,8-tetrahydropterin synthase reveal the molecular basis of catalytic promiscuity within the tunnel-fold superfamily (2014), J. Biol. Chem., 289, 23641-23652 .